PurR regulon
Lactobacillus rhamnosus GG, RegPrecise 3

Biological process: Purine metabolism
Effector: 5-phosphoribosyl 1-pyrophosphate
Regulator family: PurR
Regulator locus tag: LGG_02564
Regulog: PurR - Lactobacillaceae
Regulator type: Transcription factor
Regulation mode: repressor
Size: 16 genes in 5 operons
Method: comparative genomics reconstruction; positions are relative to the first gene's start codon

Regulated operons:
Operon guaB
  Site: AAAGACGAACATT at -194 (score 5.3)
  guaB (LGG_00249): Inosine-5'-monophosphate dehydrogenase (EC 1.1.1.205)
Operon guaC
  Site: AAACACGAACATT at -134 (score 5.6)
  guaC (LGG_00874): GMP reductase (EC 1.7.1.7)
Operon purE-purK-purC-purS-purQ-purL-purF-purM-purN-purH-LGG_02640-purD
  Sites: AAATACGAACATT at -108 (score 5.5); TAAAACGAATAAT at -96 (score 4.3)
  purE (LGG_01814): Phosphoribosylaminoimidazole carboxylase catalytic subunit (EC 4.1.1.21)
  purK (LGG_01813): Phosphoribosylaminoimidazole carboxylase ATPase subunit (EC 4.1.1.21)
  purC (LGG_01812): Phosphoribosylaminoimidazole-succinocarboxamide synthase (EC 6.3.2.6)
  purS (LGG_01811): Phosphoribosylformylglycinamidine synthase, PurS subunit (EC 6.3.5.3)
  purQ (LGG_01810): Phosphoribosylformylglycinamidine synthase, glutamine amidotransferase subunit (EC 6.3.5.3)
  purL (LGG_01809): Phosphoribosylformylglycinamidine synthase, synthetase subunit (EC 6.3.5.3)
  purF (LGG_01808): Amidophosphoribosyltransferase (EC 2.4.2.14)
  purM (LGG_01807): Phosphoribosylformylglycinamidine cyclo-ligase (EC 6.3.3.1)
  purN (LGG_01806): Phosphoribosylglycinamide formyltransferase (EC 2.1.2.2)
  purH (LGG_01805): IMP cyclohydrolase (EC 3.5.4.10) / Phosphoribosylaminoimidazolecarboxamide formyltransferase (EC 2.1.2.3)
  LGG_02640 (LGG_01804): Hypothetical protein
  purD (LGG_01803): Phosphoribosylamine--glycine ligase (EC 6.3.4.13)
Operon pbuO
  Site: AAACACGAACATT at -105 (score 5.6)
  pbuO (LGG_00168): Guanine/hypoxanthine permease
Operon purR
  Site: AAATGCGAACGTT at -126 (score 4.8)
  purR (LGG_02564): Purine metabolism transcriptional regulator PurR, PurR family
